MNXR169742: 2-acylphloroglucinol 4-prenyltransferase

Reaction: diphosphate (MNXM11) + 4-prenylphlormethylbutanophenone (MNXM162635) = dimethylallyl diphosphate (MNXM132) + 2-methyl-1-(2,4,6-trihydroxyphenyl)butan-1-one (MNXM738928)
Mass and charge balanced.
Compounds:
- diphosphate (MNXM11; chebi:33019), HO7P2, charge -3, SMILES [H]OP(=O)([O-])OP(=O)([O-])[O-]
- 4-prenylphlormethylbutanophenone (MNXM162635; chebi:134340), C16H22O4, charge 0, SMILES CCC(C)C(=O)C1=C(O)C=C(O)C(CC=C(C)C)=C1O
- dimethylallyl diphosphate (MNXM132; chebi:57623), C5H9O7P2, charge -3, SMILES CC(C)=CCOP(=O)([O-])OP(=O)([O-])[O-]
- 2-methyl-1-(2,4,6-trihydroxyphenyl)butan-1-one (MNXM738928; chebi:134326), C11H14O4, charge 0, SMILES CCC(C)C(=O)C1=C(O)C=C(O)C=C1O
EC numbers: 2.5.1.136 (2-acylphloroglucinol 4-prenyltransferase)

The same reaction in each source database:
- MetaCyc RXN-18442: prenyl diphosphate + phlormethylbutanophenone => diphosphate + 4-prenylphlormethylbutanophenone + H+
- Rhea 51768: 2-methyl-1-(2,4,6-trihydroxyphenyl)butan-1-one + dimethylallyl diphosphate = 4-prenylphlormethylbutanophenone + diphosphate
- ModelSEED rxn41210: DMAPP + Multifidol = PPi + H+ + 4-prenylphlormethylbutanophenone
